Nicotinate and nicotinamide metabolism in an unnamed organism
Subsystem of hp26695 (BioModels MODEL2404260001), a genome-scale metabolic model of an unnamed organism. It holds 12 reactions and 8 genes.
The model assigns no subsystems; reactions are grouped by the KEGG pathway of their KEGG reaction, so a group may be only a fragment of its pathway.

reaction | equation | compartment | EC | gene rule | PMID
ASPO2: L-aspartate oxidase | L-Aspartate + NAD+ -> Iminoaspartate + H+ + NADH | cytosol | 1.4.1.21 | - | -
QULNS: Quinolinate synthase | Dihydroxyacetone phosphate + Iminoaspartate -> 2 H2O + Phosphate + Quinolinate + H+ | cytosol | 2.5.1.72 | nadA | -
NNDPR: Nicotinate-nucleotide diphosphorylase (carboxylating) | Quinolinate + H+ + 5-Phospho-alpha-D-ribose 1-diphosphate -> CO2 + Nicotinate D-ribonucleotide + Diphosphate | cytosol | 2.4.2.19 | nadC | -
NNATr: Nicotinate-nucleotide adenylyltransferase | Nicotinate D-ribonucleotide + ATP C10H12N5O13P3 -> Deamino-NAD+ + Diphosphate | cytosol | 2.7.7.1, 2.7.7.18 | nadD | -
NADS1: NAD synthase (nh3) | Deamino-NAD+ + ATP C10H12N5O13P3 + Ammonium -> AMP + 2 H+ + NAD+ + Diphosphate | cytosol | 6.3.1.5, 6.3.5.1 | nadE | -
NADK: NAD kinase | ATP C10H12N5O13P3 + NAD+ -> ADP C10H12N5O10P2 + H+ + NADP+ | cytosol | 2.7.1.23 | nadK | -
R02295: Purine nucleoside phosphorylase DeoD-type | N Ribosylnicotinamide + Phosphate <-> Nicotinamide + Alpha-D-Ribose 1-phosphate + H+ | cytosol | 2.4.2.1 | deoD | -
RNMK: Ribosylnicotinamide kinase | ATP C10H12N5O13P3 + N Ribosylnicotinamide -> ADP C10H12N5O10P2 + H+ + NMN | cytosol | 2.7.1.22 | - | -
NMNAT: Nicotinamide-nucleotide adenylyltransferase | NMN + ATP C10H12N5O13P3 <-> NAD+ + Diphosphate | cytosol | 2.7.7.1, 2.7.7.18 | nadD | -
NMNDA: Nicotinamide-nucleotide amidase | H2O + NMN -> Ammonium + Nicotinate D-ribonucleotide | cytosol | 3.5.1.42 | HP0952 | -
NICRNS: Nicotinate D-ribonucleotide synthase (ATP) | ATP C10H12N5O13P3 + Nicotinate D-ribonucleoside -> ADP C10H12N5O10P2 + H+ + Nicotinate D-ribonucleotide | cytosol | 2.7.1.173, 2.7.1.22 | - | -
NADPPPS: NADP phosphatase | H2O + NADP+ -> NAD+ + Phosphate | cytosol | 3.1.3.-, 3.1.3.2 | HP1285 | -